chlorotetracycline biosynthesis

Organisms with evidence: Kitasatospora aureofaciens
Source: MetaCyc

Reactions in order:
1. tetracycline + oxygen + chloride + FADH2 => 7-chlorotetracycline + 2 H2O + FAD + H+ (EC 1.14.19.49; RXN-17996)
   enzyme: tetracycline 7-halogenase [Streptomyces aureofaciens], encoded by ctcP (B6264_18525), ctcP (Q53659)

Genes (1): ctcP

Identifier: PWY-7810
Pathway class: Antibiotic Biosynthesis
Expected taxonomic range: Bacteria
